A logical model

Compartments: cytosol

Species
- Emx2: symbol S_1; initial 0; levels 0-1. Empty spiracles homeobox 2 [Homo sapiens (human)]
- Pax6: symbol S_2; initial 0; levels 0-1. Paired box 6 [Homo sapiens(human)]
- Coup_fti: symbol S_3; initial 0; levels 0-1. Nuclear receptor subfamily 2, group F, member 1 [Homo sapiens (human)] UniProt ID :P10589
- Fgf8: symbol S_4; initial 0; levels 0-1. Fibroblast growth factor 8 (mouse) UniProt Accession ID: P37237 Fibroblast growth factor 8 (human) UniProt Accession ID: P55075
- Sp8: symbol S_5; initial 0; levels 0-1. Sp8 transcription factor [Homo sapiens (human)]

Logical rules
- Emx2: level 1 if S_3 = 1 and not (S_2 = 1 or S_4 = 1 or S_5 = 1); otherwise 0
   inputs: Sp8 (inhibits), Coup_fti (activates), Pax6 (inhibits), Fgf8 (inhibits)
   Coup fti activates Emx2 while Fgf8, Pax6 and Sp8 all inactivate Emx2 [1].
- Pax6: level 1 if S_5 = 1 and not (S_1 = 1 or S_3 = 1); otherwise 0
   inputs: Emx2 (inhibits), Sp8 (activates), Coup_fti (inhibits)
   Sp8 activates Pax6. Coup ftI and emx2 inhibit Pax6 and are dominant over sp8 [1].
- Coup_fti: level 1 if not (S_5 = 1 or S_4 = 1) or not (S_5 = 1 or S_4 = 1); otherwise 0
   inputs: Sp8 (inhibits), Fgf8 (inhibits)
   Both Fgf8 and Sp8 are inhibitors of Coup fti [1].
- Fgf8: level 1 if S_4 = 1 and S_5 = 1 and not (S_1 = 1); otherwise 0
   inputs: Emx2 (inhibits), Sp8 (activates), Fgf8 (activates)
- Sp8: level 1 if S_4 = 1 and not (S_1 = 1); otherwise 0
   inputs: Emx2 (inhibits), Fgf8 (activates)
   Fgf8 activates Sp8, while Emx2 inhibits Sp8 and is dominant over Fgf8 [1].

This is Cortical Area Development (SBML model, repository sysbio-bioinf/QuantumSTARProtocol).

Publication: PMID 20862356

The cerebral cortex is divided into many functionally distinct areas. The emergence of these areas during neural development is dependent on the expression patterns of several genes. Along the anterior-posterior axis, gradients of Fgf8, Emx2, Pax6, Coup-tfi, and Sp8 play a particularly strong role in specifying areal identity. However, our understanding of the regulatory interactions between these genes that lead to their confinement to particular spatial patterns is currently qualitative and incomplete. We therefore used a computational model of the interactions between these five genes to determine which interactions, and combinations of interactions, occur in networks that reproduce the anterior-posterior expression patterns observed experimentally. The model treats expression levels as Boolean, reflecting the qualitative nature of the expression data currently available. We simulated gene expression patterns created by all possible networks containing the five genes of interest. We found that only of these networks were able to reproduce the experimentally observed expression patterns. These networks all lacked certain interactions and combinations of interactions including auto-regulation and inductive loops. Many higher order combinations of interactions also never appeared in networks that satisfied our criteria for good performance. While there was remarkable diversity in the structure of the networks that perform well, an analysis of the probability of each interaction gave an indication of which interactions are most likely to be present in the gene network regulating cortical area development. We found that in general, repressive interactions are much more likely than inductive ones, but that mutually repressive loops are not critical for correct network functioning. Overall, our model illuminates the design principles of the gene network regulating cortical area development, and makes novel predictions that can be tested experimentally.